transcriptional antiterminator RfaH
KEGG ortholog K05785
Symbol: rfaH

## Genes in model organisms
Escherichia coli K-12 MG1655: rfaH
